# feruloyl-CoA:16-hydroxypalmitate feruloyltransferase
KEGG reaction R09106

Equation
Feruloyl-CoA + 16-Hydroxypalmitate <=> CoA + 16-Feruloyloxypalmitate

Compounds
CoA (C00010, C21H36N7O16P3S)
Feruloyl-CoA (C00406, C31H44N7O19P3S)
16-Feruloyloxypalmitate (C18217, C26H40O6)
16-Hydroxypalmitate (C18218, C16H32O3)

Substrate-product pairs
CoA / Feruloyl-CoA (RC00004)
16-Feruloyloxypalmitate / 16-Hydroxypalmitate (RC00041)

Pathways
Cutin, suberine and wax biosynthesis (map00073)

Enzymes
omega-hydroxypalmitate O-feruloyl transferase (EC 2.3.1.188)

Orthologs
omega-hydroxypalmitate O-feruloyl transferase (HHT1, K15400): Arabidopsis AT1G03390, DCF, RWP1, FACT

Cross-references
RHEA: 26473
